Redox targets within insulin secretory pathway and proteins involved in extracellular redox signaling
Redox Homeostasis in Pancreatic β-Cells: From Development to Failure. Štěpánka Benáková, et al. Antioxidants (Basel). 2021 Apr;10(4):526. PMC8065646, F4

Redox targets within insulin secretory pathway and proteins involved in extracellular redox signaling. Glucose entry through GLUT1 in humans or GLUT2 in rodents causes an increase in ATP/ADP ratio and elevation of ROS production in the cytoplasm (mediated by NOX4). Subsequently, the KATP channel closes, which causes depolarization of the plasma membrane, the opening of voltage-dependent calcium channels (VDCC) and Ca2+ entry into the cells. Ca2+ is required for insulin granule vesicles (IGV) trafficking, attachment and fusion with the plasma membrane (mediated by SNARE proteins) and finally, secretion of insulin from the cell. Repolarization of the membrane is mediated via voltage-gated K+ channels (KV). These repeating cycles lead to a high-frequency of action potential spikes and synchronized oscillations in the cytosolic Ca2+. ROS are utilized by redox-regulated proteins TRX, GPX and PRX, which can either neutralize the ROS action in the long-term or transform acute redox signal via redox relays. Targets of redox signaling involve KATP channels, VDCC, KV channels and proteins involved in granule exocytosis. TRX1 and PDIs are secreted from β-cells, and they interact with extracellular domains of transmembrane proteins. PDIs regulate the action of sheddase ADAM17, and TRX1 modifies the activity of integrins and TRPC1/5 channels.

Text mining of the figure suggests these Homo sapiens genes: SNAR-E, PRX, KY, NOX4, TRPC1, C5, TRPC5, ACE2, ADAM17, SENP1
